Regulated entity: ERBB4
Type: protein
Organism: Homo sapiens
Identifier: Q15303
Protein name: Receptor tyrosine-protein kinase erbB-4

Curated causal relations that act on it:
- LRIG3 (Leucine-rich repeats and immunoglobulin-like domains protein 3) up-regulates ERBB4 (indirect).
  Evidence (PMID 23723069; Homo sapiens): Lrig3 opposes lrig1 negative regulatory activity and stabilizes erbb receptors.
- BTC (Probetacellulin) up-regulates ERBB4 by binding.
  Evidence (PMID 10209155; Homo sapiens): For example, betacellulin binds to and activates both erbb1 and erbb4, whereas epiregulin binds to erbb1, erbb3 and erbb4
  Evidence (PMID 22232668; Homo sapiens, brain): For example, betacellulin binds to and activates both erbb1 and erbb4, whereas epiregulin binds to erbb1, erbb3 and erbb4
  Evidence (PMID 16829981; Homo sapiens): For example, betacellulin binds to and activates both erbb1 and erbb4, whereas epiregulin binds to erbb1, erbb3 and erbb4
- EPGN (Epigen) up-regulates ERBB4 by binding.
  Evidence (PMID 16469638; Homo sapiens, skeletal muscle cancer cell): They both bind to betacellulin and the heparin-binding ligand, hb-egf, as well as to two low-affinity ligands, epiregulin and epigen.
  Evidence (PMID 16829981; Homo sapiens): Areg (amphiregulin), btc (beta-cellulin), egf, epgn (epigen), ereg (epiregulin), hbegf, nrg1, nrg2, nrg3, nrg4 and tgfa (tgfalpha) constitute egf family ligands for erbb family receptors.
- ERBB2 (Receptor tyrosine-protein kinase erbB-2) up-regulates ERBB4 by binding.
  Evidence (PMID 8816440; Homo sapiens): Most breast, skin, lung, ovary, and gastrointestinal tract tumors express erbb-4, and heterodimerization of this receptor with erbb-2, may be involved in some cancer
- EREG (Proepiregulin) up-regulates ERBB4 by binding.
  Evidence (PMID 16829981; Homo sapiens): For example, betacellulin binds to and activates both erbb1 and erbb4, whereas epiregulin binds to erbb1, erbb3 and erbb4.
  Evidence (PMID 22891299; Homo sapiens, breast cancer cell): For example, betacellulin binds to and activates both erbb1 and erbb4, whereas epiregulin binds to erbb1, erbb3 and erbb4.
- HBEGF (Proheparin-binding EGF-like growth factor) up-regulates ERBB4 by binding.
  Evidence (PMID 10209155; Homo sapiens): It was concluded that her4 is a newly described receptor for hb-egf and that hb-egf can activate two egf receptor subtypes, her1 and her4, but with different biological response.
  Evidence (PMID 9135143; Homo sapiens, muscle, smooth muscle): It was concluded that her4 is a newly described receptor for hb-egf and that hb-egf can activate two egf receptor subtypes, her1 and her4, but with different biological response.
- NRG1 (Pro-neuregulin-1, membrane-bound isoform) up-regulates ERBB4 by binding.
  Evidence (PMID 14967450; Homo sapiens): The neuregulins (also called heregulins and neu differentiation factors) nrg-1 and nrg-2 bind erbb-3 and erbb-4;and nrg-3 and nrg-4 bind erbb-4.
- NRG2 (Pro-neuregulin-2, membrane-bound isoform) up-regulates ERBB4 by binding.
  Evidence (PMID 14967450; Homo sapiens): The neuregulins (also called heregulins and neu differentiation factors) nrg-1 and nrg-2 bind erbb-3 and erbb-4;and nrg-3 and nrg-4 bind erbb-4.
  Evidence (PMID 7477375; Homo sapiens, muscle): The neuregulins (also called heregulins and neu differentiation factors) nrg-1 and nrg-2 bind erbb-3 and erbb-4;and nrg-3 and nrg-4 bind erbb-4.
- NRG3 (Pro-neuregulin-3, membrane-bound isoform) up-regulates ERBB4 by binding.
  Evidence (PMID 7477375; Homo sapiens, muscle): The neuregulins (also called heregulins and neu differentiation factors) nrg-1 and nrg-2 bind erbb-3 and erbb-4;and nrg-3 and nrg-4 bind erbb-4.
  Evidence (PMID 9275162; Homo sapiens, muscle): The neuregulins (also called heregulins and neu differentiation factors) nrg-1 and nrg-2 bind erbb-3 and erbb-4;and nrg-3 and nrg-4 bind erbb-4.
  Evidence (PMID 14967450; Homo sapiens): The neuregulins (also called heregulins and neu differentiation factors) nrg-1 and nrg-2 bind erbb-3 and erbb-4;and nrg-3 and nrg-4 bind erbb-4.
- NRG4 (Pro-neuregulin-4, membrane-bound isoform) up-regulates ERBB4 by binding.
  Evidence (PMID 14967450; Homo sapiens; Does not bind to the ERBB1, ERBB2 and ERBB3 receptors): The neuregulins (also called heregulins and neu differentiation factors) nrg-1 and nrg-2 bind erbb-3 and erbb-4;and nrg-3 and nrg-4 bind erbb-4.
  Evidence (PMID 7477375; Homo sapiens, muscle; Does not bind to the ERBB1, ERBB2 and ERBB3 receptors): The neuregulins (also called heregulins and neu differentiation factors) nrg-1 and nrg-2 bind erbb-3 and erbb-4;and nrg-3 and nrg-4 bind erbb-4.
- Neuregulin (protein family: NRG2, NRG3, NRG1, NRG4) up-regulates ERBB4 by binding.
  Evidence (PMID 14967450; Homo sapiens; Does not bind to the ERBB1, ERBB2 and ERBB3 receptors): The neuregulins (also called heregulins and neu differentiation factors) nrg-1 and nrg-2 bind erbb-3 and erbb-4;and nrg-3 and nrg-4 bind erbb-4.
- YAP/TAZ (protein family) up-regulates the activity of ERBB4 by binding.
  Evidence (PMID 25287865; Homo sapiens): The WW domains are essential for YAP-induced cell proliferation (261) and mediate binding of YAP/TAZ to PPxY motif-containing transcription factors such as RUNX, p73, and the cytoplasmic domain of ERBB4 or with the transcriptional cofactor WBP2
- CDK5 (Cyclin-dependent kinase 5) up-regulates the activity of ERBB4 by phosphorylation at Thr1152 (LDEEGYMtPMRDKPK).
  Evidence (PMID 24142862; Homo sapiens): Cdk5 Promotes ErbB4 and PI3-Kinase Activity In Vivo. Cdk5 phosphorylates ErbB4 at T1152, situated in close proximity to the PI3-kinase-binding site (Y1056), and in turn promotes ErbB4 tyrosine phosphorylation.
- LRIG1 (Leucine-rich repeats and immunoglobulin-like domains protein 1) down-regulates ERBB4 (indirect).
  Evidence (PMID 23723069; Homo sapiens): Lrig1 is a negative regulator of oncogenic receptor tyrosine kinases, including erbb and met receptors, and promotes receptor degradation.
- N-[4-[3-chloro-4-[(3-fluorophenyl)methoxy]anilino]-6-quinazolinyl]-2-propenamide (chemical) down-regulates ERBB4 by chemical inhibition.
  Evidence (Other; Homo sapiens; Selleck)
- afatinib (chemical) down-regulates the activity of ERBB4 by chemical inhibition.
  Evidence (PMID 24643470; Homo sapiens, non-small cell lung cancer cell): This manuscript comprehensively reviews the preclinical data on afatinib, an irreversible inhibitor of the tyrosine kinase activity of members of the epidermal growth factor receptor family (ErbB) including EGFR, HER2 and ErbB4. Afatinib covalently binds to cysteine 797 of the EGFR and the corresponding cysteines 805 and 803 in HER2 and ErbB4, respectively.
- dacomitinib (chemical) down-regulates ERBB4 by chemical inhibition.
  Evidence (Other; Homo sapiens; Selleck)
  Evidence (PMID 23405260; Homo sapiens): The goal of this study was to compare dacomitinib (pf-00299804), a next generation small molecule tyrosine kinase inhibitor that irreversibly blocks multiple her family receptors (her-1 (egfr), her-2 and her-4 tyrosine kinases), to cetuximab, the current fda approved anti-egfr medication for hnscc and erlotinib, an egfr specific small molecule tyrosine kinase inhibitor.
- MAPK3 (Mitogen-activated protein kinase 3) down-regulates the activity of ERBB4 by phosphorylation at Thr699 (TELVEPLtPSGTAPN), Ser1051 (NRSEIGHsPPPAYTP).
  Evidence (PMID 31053301; Homo sapiens, HEK-293 cell): We also identified Ser-1026 as an ErbB4-specific ERK target site in the CYT-1 region. Moreover, double mutations (Thr-674/Ser-1026 to Ala) significantly upregulated ErbB4 activation, indicating that Thr-674 and Ser-1026 are cooperatively involved in negative feedback regulation.
- ITCH (E3 ubiquitin-protein ligase Itchy homolog) destabilizes ERBB4 by polyubiquitination.
  Evidence (PMID 17463226; Homo sapiens, HEK-293 cell): Interaction with the ErbB-4 receptors occurs via the WW domains of AIP4/Itch. Functional analyses demonstrate that AIP4/Itch is recruited to the ErbB-4 receptor to promote its polyubiquitination and degradation, thereby regulating stability of the receptor and access of receptor intracellular domains to the nuclear compartment.
- ITCH (E3 ubiquitin-protein ligase Itchy homolog) destabilizes ERBB4 by ubiquitination.
  Evidence (PMID 18334649; Chlorocebus aethiops, COS-7 cell): Itch catalyzed ubiquitination of ErbB4 CYT-1, promoted its localization into intracellular vesicles, and stimulated degradation of ErbB4 CYT-1
- LRIG1 (Leucine-rich repeats and immunoglobulin-like domains protein 1) down-regulates ERBB4 by ubiquitination.
  Evidence (PMID 16123311; Homo sapiens): We report upregulation of lrig1 transcript and protein upon egf stimulation, and physical association of the encoded protein with the four egfr orthologs of mammals. Upregulation of lrig1 is followed by enhanced ubiquitylation and degradation of egfr. The underlying mechanism involves recruitment of c-cbl, an e3 ubiquitin ligase that simultaneously ubiquitylates egfr and lrig1 and sorts them for degradation.